MNXR116965: malonyl-CoA:dihydro-4-coumaroyl-CoA malonyltransferase(cyclizing)

Reaction: 3 malonyl-CoA (MNXM1106093) + 3 H(+) (MNXM1) + dihydro-4-coumaroyl-CoA (MNXM8982) = 3 CO2 (MNXM13) + phloretin (MNXM3336) + 4 CoA (MNXM727276)
Mass and charge balanced.
Compounds:
- malonyl-CoA (MNXM1106093; chebi:57384), C24H33N7O19P3S, charge -5, SMILES CC(C)(COP(=O)([O-])OP(=O)([O-])OC[C@H]1O[C@@H](N2C=NC3=C2N=CN=C3N)[C@H](O)[C@@H]1OP(=O)([O-])[O-])[C@@H](O)C(=O)NCCC(=O)NCCSC(=O)CC(=O)[O-]
- H(+) (MNXM1; mnx:PROTON), H, charge 1, SMILES [H+]
- dihydro-4-coumaroyl-CoA (MNXM8982; chebi:140639), C30H40N7O18P3S, charge -4, SMILES CC(C)(COP(=O)([O-])OP(=O)([O-])OC[C@H]1O[C@@H](N2C=NC3=C2N=CN=C3N)[C@H](O)[C@@H]1OP(=O)([O-])[O-])[C@@H](O)C(=O)NCCC(=O)NCCSC(=O)CCC1=CC=C(O)C=C1
- CO2 (MNXM13; chebi:16526), CO2, charge 0, SMILES O=C=O
- phloretin (MNXM3336; chebi:17276), C15H14O5, charge 0, SMILES O=C(CCC1=CC=C(O)C=C1)C1=C(O)C=C(O)C=C1O
- CoA (MNXM727276; chebi:57287), C21H32N7O16P3S, charge -4, SMILES CC(C)(COP(=O)([O-])OP(=O)([O-])OC[C@H]1O[C@@H](N2C=NC3=C2N=CN=C3N)[C@H](O)[C@@H]1OP(=O)([O-])[O-])[C@@H](O)C(=O)NCCC(=O)NCCS
EC numbers: 2.3.1.-; 2.3.1.74 (chalcone synthase)

The same reaction in each source database:
- KEGG R12117 (malonyl-CoA:dihydro-4-coumaroyl-CoA malonyltransferase(cyclizing)): Dihydro-4-coumaroyl-CoA + 3 Malonyl-CoA <=> Phloretin + 4 CoA + 3 CO2
- MetaCyc RXN-11468: dihydro-4-coumaroyl-CoA + 3 malonyl-CoA + 3 H+ => phloretin + 4 coenzyme A + 3 CO2
- ModelSEED rxn21851 (RXN-11468.c): 3 H+ + 3 Malonyl-CoA + 4-hydroxydihydrocinnamoyl-CoA = 4 CoA + 3 CO2 + Phloretin
